1,4-dihydroxy-2-naphthoate biosynthesis in Escherichia coli O6:K15:H31 (strain 536 / UPEC)

Class: Quinol/quinone metabolism

Sub-pathway: 1,4-dihydroxy-2-naphthoate from chorismate
Step 2 of 7: 2-succinyl-5-enolpyruvyl-6-hydroxy-3-cyclohexene-1-carboxylate synthase, gene menD (ECP_2308), UniProt Q0TFH7, EC 2.2.1.9
  isochorismate + 2-oxoglutarate + H(+) = 5-enolpyruvoyl-6-hydroxy-2-succinyl-cyclohex-3-ene-1-carboxylate + CO2 [RHEA:25593]
  Cofactors: Mg(2+), Mn(2+), thiamine diphosphate
  Function: Catalyzes the thiamine diphosphate-dependent decarboxylation of 2-oxoglutarate and the subsequent addition of the resulting succinic semialdehyde-thiamine pyrophosphate anion to isochorismate to yield 2-succinyl-5-enolpyruvyl-6-hydroxy-3-cyclohexene-1-carboxylate (SEPHCHC).
  Evidence for the pathway: by sequence model
Step 3 of 7: 2-succinyl-6-hydroxy-2,4-cyclohexadiene-1-carboxylate synthase, gene menH (ECP_2307), UniProt Q0TFH8, EC 4.2.99.20
  5-enolpyruvoyl-6-hydroxy-2-succinyl-cyclohex-3-ene-1-carboxylate = (1R,6R)-6-hydroxy-2-succinyl-cyclohexa-2,4-diene-1-carboxylate + pyruvate [RHEA:25597]
  Evidence for the pathway: by sequence model
Step 4 of 7: o-succinylbenzoate synthase, gene menC (ECP_2305), UniProt Q0TFI0, EC 4.2.1.113
  (1R,6R)-6-hydroxy-2-succinyl-cyclohexa-2,4-diene-1-carboxylate = 2-succinylbenzoate + H2O [RHEA:10196]
  Cofactors: a divalent metal cation
  Function: Converts 2-succinyl-6-hydroxy-2,4-cyclohexadiene-1-carboxylate (SHCHC) to 2-succinylbenzoate (OSB).
  Evidence for the pathway: by sequence model
